# PFKL (phosphofructokinase, liver type)

Organism: Homo sapiens
Source: PhosphoSitePlus regulatory sites

Modified sites with a known effect (2):
- K689 acetylation: AMLWLSEkLREVYRK | function: molecular association, regulation; intracellular localization | protein binding: FBPase (induced) | note: regulates formation of multienzyme metabolic complexes | PMID 28424264
- S775 phosphorylation: HVTRRTLsMDKGF__ | function: enzymatic activity, induced | PMID 25131207

Protein type: Carbohydrate Metabolism - fructose and mannose; Carbohydrate Metabolism - galactose; Carbohydrate Metabolism - glycolysis and gluconeogenesis; Carbohydrate Metabolism - pentose phosphate pathway; EC 2.7.1.11; Kinase, other
UniProt: P17858
